A compound

## Properties
  Formula: C19H22O5
  Exact mass: 330.1467
  Mol weight: 330.37

## Classification
  Phytochemical compounds > Terpenoids > Diterpenoids (C20) > Others

Name of this compound: Podolide
KEGG compound C09173

## Cross-references
  CAS: 55786-36-2
  PubChem: 11365
  KNApSAcK: C00000275
  NIKKAJI: J171.205E
